Curated chemical-gene interactions, Comparative Toxicogenomics Database
Organism: organism not stated

Effects on cell and tissue processes:
- the compound affects I-kappaB kinase/NF-kappaB signaling, in Bone and Bones, Cell Line, Tumor (PMID 23164673)

Compound: cinobufagin (MeSH C002471)
